T-box(Phe) regulon
Lactobacillus sakei subsp. sakei 23K, RegPrecise 3

Biological process: Amino acid metabolism
Effector: Phe-tRNA
Regulator family: RF00230
Regulog: T-box(Phe) - Lactobacillaceae
Regulator type: RNA regulatory element
Size: 2 genes in 1 operons
Method: comparative genomics reconstruction; positions are relative to the first gene's start codon

Regulated operons:
Operon pheS-pheT
  Element: TTTATAGACAAAGAT... at -242 (score 110.5)
  pheS (LSA1376): Phenylalanyl-tRNA synthetase alpha chain (EC 6.1.1.20)
  pheT (LSA1375): Phenylalanyl-tRNA synthetase beta chain (EC 6.1.1.20)
